A drug

## Properties
Formula: C3H6
Exact mass: 42.0470
Mol weight: 42.08

## Efficacy
Anesthetic (inhalation)

## Interactions
Drug interaction

Name of this drug: Cyclopropane (USP/INN)
KEGG drug D03627

## Cross-references
CAS: 75-19-4
PubChem: 17397731
LigandBox: D03627
NIKKAJI: J1.444C
